Kinase: Fgr (FGR proto-oncogene, Src family tyrosine kinase)
Organism: Rattus norvegicus
Source: PhosphoSitePlus kinase-substrate dataset
Notation: residue and position, then seven residues on each side, with modifiable residues in lower case

Substrates (3):
- Aco2 (aconitase 2): Y544 FDPGQDTyQHPPkDS (in vitro); Y665 VVIGDENyGEGsSRE in Aconitase_C (in vitro); Y71 TLSEkIVyGHLDDPA in Aconitase (in vitro); Y544 FDPGQDTyQHPPkDS (in vitro, human kinase); Y665 VVIGDENyGEGsSRE in Aconitase_C (in vitro, human kinase); Y71 TLSEkIVyGHLDDPA in Aconitase (in vitro, human kinase)
- Fgr (FGR proto-oncogene, Src family tyrosine kinase): Y511 FTSTEPQyQPGDQT_ (in vitro); Y400 RLIVDDEyNPQQGTK in PK_Tyr_Ser-Thr (in vitro)
- Sdha (succinate dehydrogenase complex flavoprotein subunit A): Y596 YkVRIDEyDYSkPIE in Succ_DH_flav_C (in vitro); Y535 CEkVSQLyGDLQHLk in Succ_DH_flav_C (in vitro); Y596 YkVRIDEyDYSkPIE in Succ_DH_flav_C (in vitro, human kinase); Y535 CEkVSQLyGDLQHLk in Succ_DH_flav_C (in vitro, human kinase)
